Text mining of the figure suggests these Homo sapiens genes: WNT3A, LRP6, LRP5, APC, GSK3B
Text mining of the figure suggests these Mus musculus genes: Wnt3a, Lrp6, Lrp5, Apc, Gsk3b

Caption: Model of cross-talk between D2R and Wnt/β-catenin pathways, and Wnt3a transcriptional regulation. We propose the following mechanism by which D2R and Wnt3a reciprocally regulate their expression: (a) Wnt3a stimulation of the Frizzled (FZD) receptor/LRP5/6 complex leads to less β-catenin degradation via the destruction complex and proteasomal pathway. Instead, more β-catenin is available for translocation into the nucleus where it increases Wnt3a transcription and expression via a TCF/LEF site within the Wnt3a promoter. This leads to a positive feedback loop that amplifies further Wnt3a signaling. (b) Increased nuclear translocation of β-catenin also upregulates D2R expression through TCF/LEF sites within the D2R promoter. Increased D2R expression leads to more β-catenin phosphorylation, resulting in enhanced β-catenin proteasomal degradation and therefore less β-catenin nuclear translocation. This ultimately inhibits further β-catenin-mediated Wnt3a transcription to maintain cellular homeostasis.
Paper: Dopamine D2 receptor modulates Wnt expression and control of cell proliferation. Fei Han, et al. Sci Rep. 2019;9:16861. PMC6856370, F9
Pathway figure: Model of cross-talk between D2R and Wnt/Beta-catenin pathways, and Wnt3a transcriptional regulation
